MNXR142674: Biomass

Reaction: 0.51169 diphosphate (MNXM11) [side 1] + 71.7 ADP (MNXM40333) [side 1] + 71.7 phosphate (MNXM9) [side 1] = BIOMASS [side 1] + 0.001 UDP-alpha-D-galacturonate (MNXM1092) [side 1] + 0.107 UTP (MNXM1101474) [side 1] + 0.124 GTP (MNXM1103553) [side 1] + 0.117 CTP (MNXM1103718) [side 1] + 0.011 alpha-D-glucosamine 6-phosphate (MNXM1104065) [side 1] + 0.076 UDP-alpha-D-galactose (MNXM1104754) [side 1] + 0.621 L-alanine (MNXM1105732) [side 1] + 0.053 alpha-D-mannose 1-phosphate (MNXM1106057) [side 1] + 0.142 dTDP-beta-L-rhamnose (MNXM1106112) [side 1] + 0.383 L-leucine (MNXM1106761) [side 1] + 0.089 L-histidine (MNXM1107769) [side 1] + 0.204 L-asparagine (MNXM1107821) [side 1] + 0.007 ADP-L-glycero-beta-D-manno-heptose (MNXM1108522) [side 1] + 0.191 L-proline (MNXM114) [side 1] + 0.003 UDP-alpha-D-glucose (MNXM1364019) [side 1] + 0.239 L-lysine (MNXM1364268) [side 1] + 0.31 L-aspartate (MNXM1364497) [side 1] + 0.265 L-threonine (MNXM142) [side 1] + 0.319 L-valine (MNXM199) [side 1] + 0.00224 Phosphatidylethanolamine (dioctadec-11-enoyl, n-C18:1) (MNXM2150) [side 1] + 0.00576 Phosphatidylethanolamine (dioctadec-11-enoyl, n-C18:1) (MNXM2150) [side 2] + 0.017 dATP (MNXM286) [side 1] + 0.539 glycine (MNXM29) [side 1] + 0.0408 tetradecanoate (MNXM314) [side 1] + 0.01148 1,2-dihexadecanoyl-sn-glycero-3-phosphoethanolamine (MNXM32178) [side 1] + 0.02952 1,2-dihexadecanoyl-sn-glycero-3-phosphoethanolamine (MNXM32178) [side 2] + 0.022 dGTP (MNXM344) [side 1] + 0.022 dCTP (MNXM360) [side 1] + 0.251 L-glutamine (MNXM37) [side 1] + 0.017 dTTP (MNXM394) [side 1] + 71.785 ATP (MNXM3) [side 1] + 0.199 L-isoleucine (MNXM728337) [side 1] + 0.0204 lipid IVA (E. coli) (MNXM731760) [side 1] + 0.000215 Phosphatidylglycerol (dioctadec-11-enoyl, n-C18:1) (MNXM731815) [side 1] + 0.000185 Phosphatidylglycerol (dioctadec-11-enoyl, n-C18:1) (MNXM731815) [side 2] + 0.001185 dipalmitoyl phosphatidylglycerol (MNXM734041) [side 1] + 0.001015 dipalmitoyl phosphatidylglycerol (MNXM734041) [side 2] + 0.005 3-deoxy-D-manno-octulosonate (MNXM734869) [side 1] + 0.0004 Cardiolipin (tetrahexadec-9-enoyl, n-C16:1) (MNXM736306) [side 2] + 0.0002 Cardiolipin (tetraoctadec-11-enoyl, n-C18:1) (MNXM736311) [side 2] + 0.0013 Cardiolipin (tetrahexadecanoyl, n-C16:0) (MNXM736425) [side 2] + 0.444 L-serine (MNXM737787) [side 1] + 0.078 L-cysteine (MNXM738068) [side 1] + 0.095 L-methionine (MNXM738804) [side 1] + 0.306 L-arginine (MNXM739527) [side 1] + 0.00364 Phosphatidylethanolamine (dihexadec-9enoyl, n-C16:1) (MNXM739592) [side 1] + 0.00936 Phosphatidylethanolamine (dihexadec-9enoyl, n-C16:1) (MNXM739592) [side 2] + 0.000377 Phosphatidylglycerol (dihexadec-9-enoyl, n-C16:1) (MNXM739991) [side 1] + 0.000323 Phosphatidylglycerol (dihexadec-9-enoyl, n-C16:1) (MNXM739991) [side 2] + 0.304 L-glutamate (MNXM741173) [side 1] + 0.066 L-tryptophan (MNXM741553) [side 1] + 0.211 L-phenylalanine (MNXM741664) [side 1] + 0.066 L-tyrosine (MNXM76) [side 1] + 0.011 two disacharide linked murein units, pentapeptide crosslinked tetrapeptide (A2pm->D-ala) (middle of chain) (MNXM88338) [side 2] + 66.51913 H2O (WATER) [side 1]
Not balanced or not checked. Transport between compartments.
Compounds:
- diphosphate (MNXM11; chebi:33019), HO7P2, charge -3, SMILES [H]OP(=O)([O-])OP(=O)([O-])[O-]
- ADP (MNXM40333; chebi:456216), C10H12N5O10P2, charge -3, SMILES NC1=NC=NC2=C1N=CN2[C@@H]1O[C@H](COP(=O)([O-])OP(=O)([O-])[O-])[C@@H](O)[C@H]1O
- phosphate (MNXM9; chebi:43474), HO4P, charge -2, SMILES [H]OP(=O)([O-])[O-]
- BIOMASS (BIOMASS; mnx:BIOMASS)
- UDP-alpha-D-galacturonate (MNXM1092; chebi:57635), C15H19N2O18P2, charge -3, SMILES O=C1C=CN([C@@H]2O[C@H](COP(=O)([O-])OP(=O)([O-])O[C@H]3O[C@H](C(=O)[O-])[C@H](O)[C@H](O)[C@H]3O)[C@@H](O)[C@H]2O)C(=O)N1
- UTP (MNXM1101474; chebi:46398), C9H11N2O15P3, charge -4, SMILES O=C1C=CN([C@@H]2O[C@H](COP(=O)([O-])OP(=O)([O-])OP(=O)([O-])[O-])[C@@H](O)[C@H]2O)C(=O)N1
- GTP (MNXM1103553; chebi:37565), C10H12N5O14P3, charge -4, SMILES NC1=NC2=C(N=CN2[C@@H]2O[C@H](COP(=O)([O-])OP(=O)([O-])OP(=O)([O-])[O-])[C@@H](O)[C@H]2O)C(=O)N1
- CTP (MNXM1103718; chebi:37563), C9H12N3O14P3, charge -4, SMILES NC1=NC(=O)N([C@@H]2O[C@H](COP(=O)([O-])OP(=O)([O-])OP(=O)([O-])[O-])[C@@H](O)[C@H]2O)C=C1
- alpha-D-glucosamine 6-phosphate (MNXM1104065; chebi:75989), C6H13NO8P, charge -1, SMILES [NH3+][C@@H]1[C@@H](O)[C@H](O)[C@@H](COP(=O)([O-])[O-])O[C@@H]1O
- UDP-alpha-D-galactose (MNXM1104754; chebi:66914), C15H22N2O17P2, charge -2, SMILES O=C1C=CN([C@@H]2O[C@H](COP(=O)([O-])OP(=O)([O-])O[C@H]3O[C@H](CO)[C@H](O)[C@H](O)[C@H]3O)[C@@H](O)[C@H]2O)C(=O)N1
- L-alanine (MNXM1105732; chebi:57972), C3H7NO2, charge 0, SMILES C[C@H]([NH3+])C(=O)[O-]
- alpha-D-mannose 1-phosphate (MNXM1106057; chebi:58409), C6H11O9P, charge -2, SMILES O=P([O-])([O-])O[C@H]1O[C@H](CO)[C@@H](O)[C@H](O)[C@@H]1O
- dTDP-beta-L-rhamnose (MNXM1106112; chebi:57510), C16H24N2O15P2, charge -2, SMILES CC1=CN([C@H]2C[C@H](O)[C@@H](COP(=O)([O-])OP(=O)([O-])O[C@H]3O[C@@H](C)[C@H](O)[C@@H](O)[C@H]3O)O2)C(=O)NC1=O
- L-leucine (MNXM1106761; chebi:57427), C6H13NO2, charge 0, SMILES CC(C)C[C@H]([NH3+])C(=O)[O-]
- L-histidine (MNXM1107769; chebi:57595), C6H9N3O2, charge 0, SMILES [NH3+][C@@H](CC1=CNC=N1)C(=O)[O-]
- L-asparagine (MNXM1107821; chebi:58048), C4H8N2O3, charge 0, SMILES NC(=O)C[C@H]([NH3+])C(=O)[O-]
- ADP-L-glycero-beta-D-manno-heptose (MNXM1108522; chebi:61506), C17H25N5O16P2, charge -2, SMILES NC1=C2N=CN([C@@H]3O[C@H](COP(=O)([O-])OP(=O)([O-])O[C@@H]4O[C@H]([C@@H](O)CO)[C@@H](O)[C@H](O)[C@@H]4O)[C@@H](O)[C@H]3O)C2=NC=N1
- L-proline (MNXM114; chebi:60039), C5H9NO2, charge 0, SMILES O=C([O-])[C@@H]1CCC[NH2+]1
- UDP-alpha-D-glucose (MNXM1364019; chebi:58885), C15H22N2O17P2, charge -2, SMILES O=C1C=CN([C@@H]2O[C@H](COP(=O)([O-])OP(=O)([O-])O[C@H]3O[C@H](CO)[C@@H](O)[C@H](O)[C@H]3O)[C@@H](O)[C@H]2O)C(=O)N1
- L-lysine (MNXM1364268; chebi:32551), C6H15N2O2, charge 1, SMILES [NH3+]CCCC[C@H]([NH3+])C(=O)[O-]
- L-aspartate (MNXM1364497; chebi:29991), C4H6NO4, charge -1, SMILES [NH3+][C@@H](CC(=O)[O-])C(=O)[O-]
- L-threonine (MNXM142; chebi:57926), C4H9NO3, charge 0, SMILES C[C@@H](O)[C@H]([NH3+])C(=O)[O-]
- L-valine (MNXM199; chebi:57762), C5H11NO2, charge 0, SMILES CC(C)[C@H]([NH3+])C(=O)[O-]
- Phosphatidylethanolamine (dioctadec-11-enoyl, n-C18:1) (MNXM2150; biggM:pe181), C41H78NO8P, charge 0, SMILES CCCCCCC=CCCCCCCCCCC(=O)OCC(COP(=O)([O-])OCC[NH3+])OC(=O)CCCCCCCCCC=CCCCCCC
- dATP (MNXM286; chebi:61404), C10H12N5O12P3, charge -4, SMILES NC1=NC=NC2=C1N=CN2[C@H]1C[C@H](O)[C@@H](COP(=O)([O-])OP(=O)([O-])OP(=O)([O-])[O-])O1
- glycine (MNXM29; chebi:57305), C2H5NO2, charge 0, SMILES [NH3+]CC(=O)[O-]
- tetradecanoate (MNXM314; chebi:30807), C14H27O2, charge -1, SMILES CCCCCCCCCCCCCC(=O)[O-]
- 1,2-dihexadecanoyl-sn-glycero-3-phosphoethanolamine (MNXM32178; chebi:73005), C37H74NO8P, charge 0, SMILES CCCCCCCCCCCCCCCC(=O)OC[C@H](COP(=O)([O-])OCC[NH3+])OC(=O)CCCCCCCCCCCCCCC
- dGTP (MNXM344; chebi:61429), C10H12N5O13P3, charge -4, SMILES NC1=NC2=C(N=CN2[C@H]2C[C@H](O)[C@@H](COP(=O)([O-])OP(=O)([O-])OP(=O)([O-])[O-])O2)C(=O)N1
- dCTP (MNXM360; chebi:61481), C9H12N3O13P3, charge -4, SMILES NC1=NC(=O)N([C@H]2C[C@H](O)[C@@H](COP(=O)([O-])OP(=O)([O-])OP(=O)([O-])[O-])O2)C=C1
- L-glutamine (MNXM37; chebi:58359), C5H10N2O3, charge 0, SMILES NC(=O)CC[C@H]([NH3+])C(=O)[O-]
- dTTP (MNXM394; chebi:37568), C10H13N2O14P3, charge -4, SMILES CC1=CN([C@H]2C[C@H](O)[C@@H](COP(=O)([O-])OP(=O)([O-])OP(=O)([O-])[O-])O2)C(=O)NC1=O
- ATP (MNXM3; chebi:30616), C10H12N5O13P3, charge -4, SMILES NC1=NC=NC2=C1N=CN2[C@@H]1O[C@H](COP(=O)([O-])OP(=O)([O-])OP(=O)([O-])[O-])[C@@H](O)[C@H]1O
- L-isoleucine (MNXM728337; chebi:58045), C6H13NO2, charge 0, SMILES CC[C@H](C)[C@H]([NH3+])C(=O)[O-]
- lipid IVA (E. coli) (MNXM731760; chebi:58603), C68H126N2O23P2, charge -4, SMILES CCCCCCCCCCC[C@@H](O)CC(=O)N[C@H]1[C@H](OC[C@H]2O[C@H](OP(=O)([O-])[O-])[C@H](NC(=O)C[C@H](O)CCCCCCCCCCC)[C@@H](OC(=O)C[C@H](O)CCCCCCCCCCC)[C@@H]2O)O[C@H](CO)[C@@H](OP(=O)([O-])[O-])[C@@H]1OC(=O)C[C@H](O)CCCCCCCCCCC
- Phosphatidylglycerol (dioctadec-11-enoyl, n-C18:1) (MNXM731815; biggM:pg181), C42H78O10P, charge -1, SMILES CCCCCCC=CCCCCCCCCCC(=O)OCC(COP(=O)([O-])OCC(O)CO)OC(=O)CCCCCCCCCC=CCCCCCC
- dipalmitoyl phosphatidylglycerol (MNXM734041; chebi:60724), C38H75O10P, charge 0, SMILES CCCCCCCCCCCCCCCC(=O)OCC(COP(=O)(O)OCC(O)CO)OC(=O)CCCCCCCCCCCCCCC
- 3-deoxy-D-manno-octulosonate (MNXM734869; chebi:16064), C8H13O8, charge -1, SMILES O=C([O-])C(=O)C[C@@H](O)[C@@H](O)[C@H](O)[C@H](O)CO
- Cardiolipin (tetrahexadec-9-enoyl, n-C16:1) (MNXM736306; biggM:clpn161), C73H132O17P2, charge -2, SMILES CCCCCCC=CCCCCCCCC(=O)OCC(COP(=O)([O-])OCC(O)COP(=O)([O-])OCC(COC(=O)CCCCCCCC=CCCCCCC)OC(=O)CCCCCCCC=CCCCCCC)OC(=O)CCCCCCCC=CCCCCCC
- Cardiolipin (tetraoctadec-11-enoyl, n-C18:1) (MNXM736311; biggM:clpn181), C81H148O17P2, charge -2, SMILES CCCCCCC=CCCCCCCCCCC(=O)OCC(COP(=O)([O-])OCC(O)COP(=O)([O-])OCC(COC(=O)CCCCCCCCCC=CCCCCCC)OC(=O)CCCCCCCCCC=CCCCCCC)OC(=O)CCCCCCCCCC=CCCCCCC
- Cardiolipin (tetrahexadecanoyl, n-C16:0) (MNXM736425; biggM:clpn160), C73H140O17P2, charge -2, SMILES CCCCCCCCCCCCCCCC(=O)OCC(COP(=O)([O-])OCC(O)COP(=O)([O-])OCC(COC(=O)CCCCCCCCCCCCCCC)OC(=O)CCCCCCCCCCCCCCC)OC(=O)CCCCCCCCCCCCCCC
- L-serine (MNXM737787; chebi:33384), C3H7NO3, charge 0, SMILES [NH3+][C@@H](CO)C(=O)[O-]
- L-cysteine (MNXM738068; chebi:35235), C3H7NO2S, charge 0, SMILES [NH3+][C@@H](CS)C(=O)[O-]
- L-methionine (MNXM738804; chebi:57844), C5H11NO2S, charge 0, SMILES CSCC[C@H]([NH3+])C(=O)[O-]
- L-arginine (MNXM739527; chebi:32682), C6H15N4O2, charge 1, SMILES NC(=[NH2+])NCCC[C@H]([NH3+])C(=O)[O-]
- Phosphatidylethanolamine (dihexadec-9enoyl, n-C16:1) (MNXM739592; biggM:pe161), C37H70NO8P, charge 0, SMILES CCCCCCC=CCCCCCCCC(=O)OCC(COP(=O)([O-])OCC[NH3+])OC(=O)CCCCCCCC=CCCCCCC
- Phosphatidylglycerol (dihexadec-9-enoyl, n-C16:1) (MNXM739991; biggM:pg161), C38H70O10P, charge -1, SMILES CCCCCCC=CCCCCCCCC(=O)OCC(COP(=O)([O-])OCC(O)CO)OC(=O)CCCCCCCC=CCCCCCC
- L-glutamate (MNXM741173; chebi:29985), C5H8NO4, charge -1, SMILES [NH3+][C@@H](CCC(=O)[O-])C(=O)[O-]
- L-tryptophan (MNXM741553; chebi:57912), C11H12N2O2, charge 0, SMILES [NH3+][C@@H](CC1=CNC2=C1C=CC=C2)C(=O)[O-]
- L-phenylalanine (MNXM741664; chebi:58095), C9H11NO2, charge 0, SMILES [NH3+][C@@H](CC1=CC=CC=C1)C(=O)[O-]
- L-tyrosine (MNXM76; chebi:58315), C9H11NO3, charge 0, SMILES [NH3+][C@@H](CC1=CC=C(O)C=C1)C(=O)[O-]
- two disacharide linked murein units, pentapeptide crosslinked tetrapeptide (A2pm->D-ala) (middle of chain) (MNXM88338; metacycM:CPD0-2278), C77H121N15O40, charge 0, SMILES CC(=O)NC1=COC(CO)C2OC3OC(CO)C(OC4OC(CO)C(OC5OC(CO)C(O)C(O)C5NC(C)=O)C(OC(C)C(=O)NC(C)C(=O)NC(CCC(=O)O)C(=O)NC(CCCC(N)C(=O)O)C(=O)NC(C)C(=O)NC(C(=O)O)CCCC(C(=O)NC(C)C(=O)NC(C)C(=O)O)NC(=O)C(CCC(=O)O)NC(=O)C(C)NC(=O)C(C)OC12)C4NC(C)=O)C(O)C3NC(C)=O
- H2O (WATER; mnx:WATER), H2O, charge 0, SMILES [H]O[H]

The same reaction in each source database:
- BiGG BIOMASS_ (Biomass): 71.7 ADP C10H12N5O10P2 [cytosol] + 71.7 H+ [cytosol] + 71.7 Phosphate [cytosol] + 0.51169 Diphosphate [cytosol] = BIOMASS [cytosol] + 0.007 ADP-L-glycero-D-manno-heptose [cytosol] + 0.621 L-Alanine [cytosol] + 0.306 L-Arginine [cytosol] + 0.204 L-Asparagine [cytosol] + 0.31 L-Aspartate [cytosol] + 71.785 ATP C10H12N5O13P3 [cytosol] + 0.117 CTP C9H12N3O14P3 [cytosol] + 0.078 L-Cysteine [cytosol] + 0.017 DATP C10H12N5O12P3 [cytosol] + 0.022 DCTP C9H12N3O13P3 [cytosol] + 0.022 DGTP C10H12N5O13P3 [cytosol] + 0.142 DTDP-L-rhamnose [cytosol] + 0.017 DTTP C10H13N2O14P3 [cytosol] + 0.011 D-Glucosamine 6-phosphate [cytosol] + 0.251 L-Glutamine [cytosol] + 0.304 L-Glutamate [cytosol] + 0.539 Glycine [cytosol] + 0.124 GTP C10H12N5O14P3 [cytosol] + 66.51913 H2O H2O [cytosol] + 0.089 L-Histidine [cytosol] + 0.199 L-Isoleucine [cytosol] + 0.005 3-Deoxy-D-manno-2-octulosonate [cytosol] + 0.383 L-Leucine [cytosol] + 0.0204 2,3,2'3'-Tetrakis(beta-hydroxymyristoyl)-D-glucosaminyl-1,6-beta-D-glucosamine 1,4'-bisphosphate [cytosol] + 0.239 L-Lysine [cytosol] + 0.053 D-Mannose 1-phosphate [cytosol] + 0.095 L-Methionine [cytosol] + 0.01148 Phosphatidylethanolamine (dihexadecanoyl, n-C16:0) [cytosol] + 0.00364 Phosphatidylethanolamine (dihexadec-9enoyl, n-C16:1) [cytosol] + 0.00224 Phosphatidylethanolamine (dioctadec-11-enoyl, n-C18:1) [cytosol] + 0.001185 Phosphatidylglycerol (dihexadecanoyl, n-C16:0) [cytosol] + 0.000377 Phosphatidylglycerol (dihexadec-9-enoyl, n-C16:1) [cytosol] + 0.000215 Phosphatidylglycerol (dioctadec-11-enoyl, n-C18:1) [cytosol] + 0.211 L-Phenylalanine [cytosol] + 0.191 L-Proline [cytosol] + 0.444 L-Serine [cytosol] + 0.265 L-Threonine [cytosol] + 0.066 L-Tryptophan [cytosol] + 0.0408 Tetradecanoate (n-C14:0) [cytosol] + 0.066 L-Tyrosine [cytosol] + 0.003 UDPglucose [cytosol] + 0.076 UDPgalactose [cytosol] + 0.107 UTP C9H11N2O15P3 [cytosol] + 0.319 L-Valine [cytosol] + 0.0013 Cardiolipin (tetrahexadecanoyl, n-C16:0) [periplasm] + 0.0004 Cardiolipin (tetrahexadec-9-enoyl, n-C16:1) [periplasm] + 0.0002 Cardiolipin (tetraoctadec-11-enoyl, n-C18:1) [periplasm] + 0.011 Two disacharide linked murein units, pentapeptide crosslinked tetrapeptide (A2pm->D-ala) (middle of chain) [periplasm] + 0.02952 Phosphatidylethanolamine (dihexadecanoyl, n-C16:0) [periplasm] + 0.00936 Phosphatidylethanolamine (dihexadec-9enoyl, n-C16:1) [periplasm] + 0.00576 Phosphatidylethanolamine (dioctadec-11-enoyl, n-C18:1) [periplasm] + 0.001015 Phosphatidylglycerol (dihexadecanoyl, n-C16:0) [periplasm] + 0.000323 Phosphatidylglycerol (dihexadec-9-enoyl, n-C16:1) [periplasm] + 0.000185 Phosphatidylglycerol (dioctadec-11-enoyl, n-C18:1) [periplasm] + 0.001 UDPgalacturonate [cytosol]
